HAA1 (SGD:S000006212)
GO-CAM causal activity model. Organism: Saccharomyces cerevisiae S288C.

Annotated activities:
- HAA1 has DNA-binding transcription factor activity, RNA polymerase II-specific [direct assay: PMID 21586585]
- HAA1 acts in positive regulation of transcription by RNA polymerase II (part of cellular response to acidic pH; input SPI1) [mutant phenotype: PMID 16980434]
- HAA1 acts in positive regulation of transcription by RNA polymerase II [direct assay: PMID 11504737]
- HAA1 acts in positive regulation of transcription by RNA polymerase II (part of cellular response to acidic pH) [mutant phenotype: PMID 28068993]
- HAA1 acts in positive regulation of transcription by RNA polymerase II (part of cellular response to stress) [mutant phenotype: PMID 16176797]
- HAA1 has zinc ion binding [automatically integrated combinatorial: PMID 30358795]
Other statements:
- HAA1 (located in cytoplasm) [high throughput direct assay: PMID 22842922]
- HAA1 (located in nucleus) [direct assay: PMID 11504737]